Type: protein
Organism: Homo sapiens

Targets:
- [this protein] increases the expression of HMGCR by transcriptional regulation. PMID 31848472
- [this protein] increases the expression of IDH1 by transcriptional regulation. PMID 12923220
- [this protein] increases the expression of LDLR by transcriptional regulation. PMID 21123766
- [this protein] increases the expression of NPC1L1 by transcriptional regulation (indirect). PMID 21123766
- [this protein] increases the expression of PCSK9 by transcriptional regulation. PMID 17921436, PMID 21123766
- [this protein] increases the expression of PON1 by transcriptional regulation. PMID 20728021
- [this protein] increases the expression of PON2 by transcriptional regulation (indirect). PMID 19497963
- [this protein] increases the expression of SND1 by transcriptional regulation. PMID 29296233
- [this protein] increases the expression of SQLE by transcriptional regulation. PMID 31848472
- [this protein] represses the expression of ABCG5 by transcriptional regulation (indirect). PMID 21123766
- [this protein] represses the expression of ABCG8 by transcriptional regulation (indirect). PMID 21123766
- [this protein] represses the expression of LRP1 by transcriptional regulation (indirect). PMID 20980003

Regulator: SREBF2
Identifier: Q12772
Protein name: Sterol regulatory element-binding protein 2